A biochemical reaction

[Equation]
Hesperetin 7-O-glucoside + UDP-L-rhamnose <=> Neohesperidin + UDP

[Compounds]
- UDP (C00015, C9H14N2O12P2)
- UDP-L-rhamnose (C02199, C15H24N2O16P2)
- Neohesperidin (C09806, C28H34O15)
- Hesperetin 7-O-glucoside (C16422, C22H24O11)

[Substrate-product pairs]
- UDP / UDP-L-rhamnose (RC00005)
- Neohesperidin / Hesperetin 7-O-glucoside (RC00049)

[Pathways]
- Flavonoid biosynthesis (map00941)

Name of this reaction: UDP-L-rhamnose:hesperetin-7-O-glucoside 2''-O-alpha-L-rhamnosyltransferase
KEGG reaction R08022

[Enzymes]
- flavanone 7-O-glucoside 2''-O-beta-L-rhamnosyltransferase (EC 2.4.1.236)

[Orthologs]
- flavanone 7-O-glucoside 2''-O-beta-L-rhamnosyltransferase (C12RT1, K13080)
